malleobactin X biosynthetic gene cluster from Collimonas pratensis (MIBiG BGC0002408)

Organism: Collimonas pratensis (NCBI taxon 279113)
Biosynthetic class: NRPS, Type I
Locus: WXXL01000019.1, positions 22045-53320. Evidence linking the locus to the compound: Knock-out studies
Annotation: completeness unknown, quality questionable.

Compounds
malleobactin X: SMILES NCCCCNC(=O)C(CCCN(O)C=O)NC(=O)C(CO)NC(=O)C(NC(=O)C(N)CCCN(O)C=O)C(O)C(=O)O; database ids npatlas:NPA033068

Genes, in cluster order
GN109_07650 (NKI69287.1; 216 aa, + strand): RNA polymerase factor sigma-70. predicted role: regulatory
GN109_07655 (NKI69288.1; 83 aa, + strand): MbtH family NRPS accessory protein. predicted role: biosynthetic, additional
GN109_07660 (NKI69289.1; 340 aa, + strand): TauD/TfdA family dioxygenase. predicted role: biosynthetic; domain order TauD
GN109_07665 (NKI69290.1; 288 aa, + strand): ATP-binding cassette domain-containing protein. predicted role: transport
fhuB (GN109_07670, NKI69291.1; 697 aa, + strand): Fe(3+)-hydroxamate ABC transporter permease FhuB. predicted role: transport
fhuF (GN109_07675, NKI69292.1; 269 aa, + strand): siderophore-iron reductase FhuF
GN109_07680 (NKI69293.1; 337 aa, + strand): ABC transporter substrate-binding protein. predicted role: transport
GN109_07685 (NKI69294.1; 581 aa, - strand): cyclic peptide export ABC transporter. predicted role: transport
GN109_07690 (NKI69295.1; 3221 aa, + strand): amino acid adenylation domain-containing protein. predicted role: biosynthetic; domain order AMP-binding - PCP - Condensation_LCL - AMP-binding - PCP - Epimerization - TIGR01720 - Condensation_DCL - AMP-binding - PCP
GN109_07695 (NKI69296.1; 1691 aa, + strand): amino acid adenylation domain-containing protein. predicted role: biosynthetic; domain order Condensation_LCL - AMP-binding - PCP - Condensation_LCL - PCP
GN109_07700 (NKI69297.1; 457 aa, + strand): SidA/IucD/PvdA family monooxygenase. predicted role: biosynthetic; domains Orn_monoox
GN109_07705 (NKI69298.1; 739 aa, + strand): TonB-dependent siderophore receptor. predicted role: transport
GN109_07710 (NKI69299.1; 273 aa, + strand): N(5)-hydroxyornithine transformylase PvdF
GN109_07715 (NKI69300.1; 785 aa, - strand): molybdopterin-dependent oxidoreductase. predicted role: biosynthetic, additional
GN109_07720 (NKI69301.1; 154 aa, - strand): 2Fe-2S iron-sulfur cluster binding domain-containing protein

References: PMID 33817942, doi:10.1111/1462-2920.15508